ARL6IP1: pathway-derived functional interactions
Reactome functional interaction network. Organism: Homo sapiens.

ARL6IP1 is acted on by [expression control] SIN3A.